Curated chemical-gene interactions, Comparative Toxicogenomics Database
Organism: Mus musculus

The compound results in increased expression of mRNA:
- Cyp1a2 (PMID 8001243)
- Cyp1b1 (PMID 10402558)

The compound results in increased activity of protein:
- Cyp1a2 (PMID 10977129)

The compound results in increased expression of protein:
- Cyp1a2 (PMID 8001243)

Interactions in context:
- [the compound co-treated with acenaphthene co-treated with dibenzofuran co-treated with fluorene co-treated with phenanthrene co-treated with anthracene] results in increased expression of CYP1A2 mRNA (PMID 7750161)

Compound: acenaphthylene (MeSH C042553)
